difenzoquat
organism not stated, Comparative Toxicogenomics Database, MeSH C031394

Difenzoquat affects the expression of:
- PLAUR, SERPINE1 (PMID 21788198)

Difenzoquat results in decreased expression of:
- CCL2 (PMID 21788198)
